A biochemical reaction

Equation
2,5-Diamino-6-(5-phospho-D-ribosylamino)pyrimidin-4(3H)-one + NADPH + H+ <=> 2,5-Diamino-6-(5-phospho-D-ribitylamino)pyrimidin-4(3H)-one + NADP+

Compounds
  NADPH (C00005, C21H30N7O17P3)
  NADP+ (C00006, C21H29N7O17P3)
  H+ (C00080, H)
  2,5-Diamino-6-(5-phospho-D-ribosylamino)pyrimidin-4(3H)-one (C01304, C9H16N5O8P)
  2,5-Diamino-6-(5-phospho-D-ribitylamino)pyrimidin-4(3H)-one (C18910, C9H18N5O8P)

Substrate-product pairs
  NADPH / NADP+ (RC00001)
  2,5-Diamino-6-(5-phospho-D-ribosylamino)pyrimidin-4(3H)-one / 2,5-Diamino-6-(5-phospho-D-ribitylamino)pyrimidin-4(3H)-one (RC00933)

Pathways
  Riboflavin metabolism (map00740)
  Biosynthesis of cofactors (map01240)

Modules
  Riboflavin biosynthesis, fungi, GTP => riboflavin/FMN/FAD (M00911)

This reaction is 2,5-diamino-6-(5-phospho-D-ribitylamino)pyrimidin-4(3H)-one:NADP+ 1'-oxidoreductase.
KEGG reaction R09376

Enzymes
  2,5-diamino-6-(ribosylamino)-4(3H)-pyrimidinone 5'-phosphate reductase (EC 1.1.1.302)

Orthologs
  2,5-diamino-6-(ribosylamino)-4(3H)-pyrimidinone 5'-phosphate reductase (RIB7, arfC, K14654): budding yeast RIB7

Cross-references
  RHEA: 27281
